The Holin of Phage SGF2 (H-PSGF2) Family (TC 1.E.68)

Transporter Classification Database family. Class 1: Channels/Pores; subclass 1.E: Holins.

The Holin of Phage SGF2 (H-PSGF2) Family Phages and their encoded lytic proteins have great advantages in sterilization, and all exhibited significant potential for reducing bacterial resistance. The bactericidal efficacy of three Shigella phages (SSE1, SGF2, and SGF3) and two lytic proteins (LysSSE1 and HolSSE1). Lu et al. 2023 investigated the bactericidal effects on planktonic bacteria and bacterial biofilms. A combined sterilisation application of antibiotics, phages, and lytic proteins was performed. The results showed that phages and lytic proteins had better sterilization effects than antibiotics with 1/2 minimum inhibitory concentrations (MIC), and their effect was further improved when used together with antibiotics. The best synergy was shown when combined with β- lactam antibiotics, which might be related to their mechanism of sterilizing action. This approach ensures a bactericidal effect at low antibiotic concentrations (Lu et al. 2023).